melleolide F (cpd33075) in ModelSEED biochemistry

formula C23H30O6, charge 0, mass 402.486; SMILES Cc1cc(O)cc(O)c1C(=O)O[C@@H]1C[C@]2(C)[C@H]3CC(C)(C)C[C@H]3C=C(CO)[C@]12O; InChIKey PAOHIYZPMWDBLO-IDOJSZHESA-N

Synonyms: (2R,2aS,4aS,7aS,7bR)-2a-hydroxy-3-(hydroxymethyl)-6,6,7b-trimethyl-2,2a,4a,5,6,7,7a,7b-octahydro-1H-cyclobuta[e]inden-2-yl 2,4-dihydroxy-6-methylbenzoate

MetaCyc CPD-20140; ChEBI 167712

Formed in:
- Acetyl-CoA + 3 H+ + 3 Malonyl-CoA + 1,4,5-trihydroxy-delta2,3-protoilludene => H2O + 4 CoA + 3 CO2 + melleolide F (rxn44619)
- 1,4,5-trihydroxy-delta2,3-protoilludene + Orsellinyl-ArmB <=> ACP + melleolide F (rxn47355)
- 1,4,5-trihydroxy-delta2,3-protoilludene + orsellinoyl-[pks] <=> Polyketide-ACP-Proteins + melleolide F (rxn59388)
Consumed in:
- O2 + H+ + Cl- + FADH2 + melleolide F => 2 H2O + FAD + 6'-chloromelleolide F (rxn47999)
- O2 + H+ + HBr + FADH2 + melleolide F => 2 H2O + FAD + 6'-bromomelleolide F (rxn56253)